CCZ1 (SGD:S000000335)
GO-CAM causal activity model. Organism: Saccharomyces cerevisiae S288C.

Annotated activities:
- CCZ1 acts in protein targeting to vacuole [PMID 12364329]
- CCZ1 acts in protein targeting to vacuolar membrane (input YPT7) [PMID 23979137]
- CCZ1 acts in cytoplasm to vacuole targeting by the Cvt pathway [PMID 19793921]
- CCZ1 acts in autophagosome maturation [PMID 12208507]
- CCZ1 acts in macroautophagy [PMID 19793921]
- CCZ1 acts in obsolete vesicle docking [PMID 14662743]
- CCZ1 acts in autophagy [PMID 12208507]
- CCZ1 acts in vacuolar transport [PMID 11590240]
- CCZ1 has phosphatidylinositol-3-phosphate binding [PMID 24413168]
- CCZ1 has phosphatidylinositol-5-phosphate binding [PMID 24413168]
- CCZ1 has phosphatidylserine binding [PMID 24413168]
Other statements:
- CCZ1 (contributes to guanyl-nucleotide exchange factor activity (input YPT7)) [PMID 20797862]
- CCZ1 (located in cytosol) [PMID 26928762]
- CCZ1 (located in endosome) [PMID 20797862]
- CCZ1 (located in late endosome) [PMID 11069774]
- CCZ1 (part of Mon1-Ccz1 complex) [PMID 24413168]